Adenosylcobalamin biosynthesis in Synechocystis sp. (strain ATCC 27184 / PCC 6803 / Kazusa)

Class: Cofactor biosynthesis

Member: Cobalamin biosynthesis protein CobD, gene cobD (slr1925), UniProt P74475
  Location: Cell membrane; Multi-pass membrane protein
  Function: Converts cobyric acid to cobinamide by the addition of aminopropanol on the F carboxylic group.
Member: Cobyric acid synthase, gene cobQ (slr0618), UniProt Q55860
  Function: Catalyzes amidations at positions B, D, E, and G on adenosylcobyrinic A,C-diamide. NH(2) groups are provided by glutamine, and one molecule of ATP is hydrogenolyzed for each amidation (By similarity).

Sub-pathway: cob(II)yrinate a,c-diamide from sirohydrochlorin (anaerobic route)
Step 1 of 10: Sirohydrochlorin cobaltochelatase, gene cbiX (sll0037), UniProt Q55451, EC 4.99.1.3
  Co-sirohydrochlorin + 2 H(+) = sirohydrochlorin + Co(2+) [RHEA:15893]
  Cofactors: [4Fe-4S] cluster
  Function: Chelates cobalt to the cobalamin precursor as part of the anaerobic pathway to cobalamin biosynthesis.
Step 6 of 10: Cobalt-precorrin-5B C(1)-methyltransferase, gene cbiD (slr1538), UniProt P73423, EC 2.1.1.195
  Co-precorrin-5B + S-adenosyl-L-methionine = Co-precorrin-6A + S-adenosyl-L-homocysteine [RHEA:26285]
  Evidence for the pathway: by sequence model
Step 7 of 10: Cobalt-precorrin-6A reductase, gene cbiJ (slr0252), UniProt P72711, EC 1.3.1.106
  Co-precorrin-6B + NAD(+) = Co-precorrin-6A + NADH + H(+) [RHEA:15625]
  Function: Catalyzes the reduction of the macrocycle of cobalt-precorrin-6A to cobalt-precorrin-6B.
Step 9 of 10: Cobalt-precorrin-8 methylmutase, gene cbiC (sll0916), UniProt P74304, EC 5.4.99.60
  Co-precorrin-8X = cob(II)yrinate [RHEA:16209]
  Function: Catalyzes the conversion of cobalt-precorrin-8 to cobyrinate.
Step 10 of 10: Cobyrinate a,c-diamide synthase, gene cbiA (sll1501), UniProt P73002, EC 6.3.5.11
  cob(II)yrinate + 2 L-glutamine + 2 ATP + 2 H2O = cob(II)yrinate a,c diamide + 2 L-glutamate + 2 ADP + 2 phosphate + 2 H(+) [RHEA:26289]
  Cofactors: Mg(2+)
  Evidence for the pathway: by sequence model

Sub-pathway: adenosylcobalamin from cob(II)yrinate a,c-diamide
Step 7 of 7: Adenosylcobinamide-GDP ribazoletransferase, gene cobS (slr0636), UniProt Q55714, EC 2.7.8.26
  alpha-ribazole + adenosylcob(III)inamide-GDP = adenosylcob(III)alamin + GMP + H(+) [RHEA:16049]
  alpha-ribazole 5'-phosphate + adenosylcob(III)inamide-GDP = adenosylcob(III)alamin 5'-phosphate + GMP + H(+) [RHEA:23560]
  Cofactors: Mg(2+)
  Location: Cell inner membrane; Multi-pass membrane protein
  Evidence for the pathway: by sequence model

Sub-pathway: precorrin-2 from uroporphyrinogen III
Step 1 of 1: Uroporphyrinogen-III C-methyltransferase, gene cobA (sll0378), UniProt Q55749, EC 2.1.1.107
  uroporphyrinogen III + 2 S-adenosyl-L-methionine => precorrin-2 + 2 S-adenosyl-L-homocysteine + H(+) [RHEA:32459]
  Evidence for the pathway: by similarity
